Category: Cytosol;Intermediate filaments
Organism: Homo sapiens
Source: HPA subcellular, additional location

Members (4):
KCTD9, RESF1, SBF2, VDR